L-tyrosine degradation II

3 reactions in ModelSEED biochemistry, ordered through shared intermediates.

1. L-tyrosine:2-oxoglutarate aminotransferase (rxn00527): 2-Oxoglutarate + L-Tyrosine <=> L-Glutamate + p-hydroxyphenylpyruvate. EC 2.6.1.1, 2.6.1.5, 2.6.1.57, 2.6.1.9; dG'0 0.1 +/- 0.0 kcal/mol (openTECR)
2. 4-hydroxyphenylpyruvate:oxygen oxidoreductase (decarboxylating) (rxn00033): O2 + 2 p-hydroxyphenylpyruvate => 2 CO2 + 2 4-Hydroxyphenylacetate. EC 1.2.3.13
3. 4-hydroxyphenylpyruvate:oxygen oxidoreductase (decarboxylating) (rxn17205): O2 + 2 H+ + p-hydroxyphenylpyruvate => H2O + CO2 + 4-Hydroxyphenylacetate. EC 1.2.3.13

Classes: L-tyrosine Degradation; Proteinogenic Amino Acid Degradation; Amino Acid Degradation; Degradation/Utilization/Assimilation

Contained in: L-tyrosine degradation IV (to 4-methylphenol)

Contains: 4-hydroxyphenylpyruvate biosynthesis